Organism: Homo sapiens

Receptors in cell-cell communication lists:
- EDNRA (Endothelin-1 receptor): listed by MetaLinksDB; metabolite binding; score 234

Ligand: Sulfamethoxazole